# (Gal)3 (GlcNAc)5 (Man)3 (Neu5Ac)1
KEGG glycan G01802

Properties
* Mass: 2298.1
* Composition: (Gal)3 (GlcNAc)5 (Man)3 (Neu5Ac)1
* Class: Glycoprotein; N-Glycan

Cross-references
* CCSD
* GlycomeDB:
* JCGGDB:
